mmu-miR-3074-5p
Mus musculus, miRTarBase

Content: experimentally tested microRNA to target interactions; genes are those of the organism named

Weak evidence from HITS-CLIP, PMID 19536157 (1):
Cstf3

Weak evidence from HITS-CLIP, PMID 21258322 (11):
- 1700025G04Rik (RIKEN cDNA 1700025G04 gene)
- Arpin (actin-related protein 2/3 complex inhibitor)
- Atp2b1 (ATPase, Ca++ transporting, plasma membrane 1)
- Cass4 (Cas scaffolding protein family member 4)
- Ccdc82 (coiled-coil domain containing 82)
- Cebpg (CCAAT/enhancer binding protein gamma)
- Cnga3 (cyclic nucleotide gated channel alpha 3)
- Idua (iduronidase, alpha-L)
- Lrrc61 (leucine rich repeat containing 61)
- Ndrg1 (N-myc downstream regulated gene 1)
- Pcgf2 (polycomb group ring finger 2)

Weak evidence from HITS-CLIP, PMID 23142080 (12):
- D930020B18Rik (RIKEN cDNA D930020B18 gene)
- Syndig1l (synapse differentiation inducing 1 like)
- Qki (quaking, KH domain containing RNA binding)
- Dapl1 (death associated protein-like 1)
- Cnnm1 (cyclin M1)
- Lhfpl3 (lipoma HMGIC fusion partner-like 3)
- Piezo2 (piezo-type mechanosensitive ion channel component 2)
- Sik3 (SIK family kinase 3)
- Arl6ip1 (ADP-ribosylation factor-like 6 interacting protein 1)
- Sp4 (trans-acting transcription factor 4)
- Cbln2 (cerebellin 2 precursor protein)
- Adamtsl1 (ADAMTS-like 1)

Weak evidence from HITS-CLIP, PMID 25083871 (4):
Arhgef33, Inpp5d, Lin28a, Scd3
